PNP (cpd00646) in ModelSEED biochemistry

formula C6H5NO3, charge 0, mass 139.0; SMILES O=[N+]([O-])c1ccc(O)cc1; InChIKey BTJIUGUIPKRLHP-UHFFFAOYSA-N

Synonyms: 4-Hydroxynitrobenzene; 4-Nitrophenol; 4-hydroxynitrobenzene; 4-nitrobenzen-1-olate; 4-nitrophenol; 4-nitrophenolate; 4-nitrophenolate anion; 4-nitrophenolate(1-)

KEGG C00870; MetaCyc P-NITROPHENOL; ChEBI 57917; BiGG 4nph

Formed in:
- H2O + 4-Nitrophenyl phosphate => Phosphate + PNP (rxn02166, EC 3.1.3.1, 3.1.3.2)
- H2O + DNTP => H+ + PNP + DETP (rxn03721, EC 3.1.8.1)
- H2O + Paraoxon => H+ + PNP + Diethylphosphoric acid (rxn03837, EC 3.1.8.1)
- H2O + P-Nitrophenyl-5-Nucleotides <=> H+ + PNP + Nucleoside-Monophosphates (rxn18185, EC 3.6.1.24)
- H2O + Methylparathion => H+ + PNP + O,O-dimethyl phosphorothionate (rxn25120, EC 3.1.8.1)
- H2O + Bis-4-nitrophenyl phosphate => H+ + PNP + 4-Nitrophenyl phosphate (rxn25985)
- H2O + NADP + Nitrite + Chinone => NADPH + O2 + ADP + PNP (rxn31699, EC 1.14.13.-)
- H2O + p-nitrophenyl-alpha-L-arabinofuranoside <=> PNP + alpha-L-Arabinose (rxn41076, EC 3.2.1.55)
- H2O + 4-nitrophenyl-alpha-D-glucuronide <=> Glucuronate + PNP (rxn41749, EC 3.2.1.139)
- H2O + 4-nitrophenyl-alpha-L-rhamnoside <=> PNP + beta-L-Rhamnose (rxn43303)
- H2O + 4-Nitrophenol-alpha-D-galactopyranoside <=> Galactose + PNP (rxn44483)
- H2O + 4-nitrophenyl-beta-D-galactofuranoside <=> PNP + D-galactofuransoe (rxn45797)
- NADH + 2 H+ + 2,4-Dinitrophenol <=> NAD + Nitrite + PNP (rxn46061)
- H2O + 4-nitrophenyl-alpha-D-galactopyranoside <=> Galactose + PNP (rxn46518)
- H2O + 4-nitrophenyl-beta-D-glucopyranoside <=> D-Glucose + PNP (rxn47082)
- H2O + (4-nitrophenyl) hexadecanoate => H+ + Palmitate + PNP (rxn57293)
- H2O + 4-nitrophenyl-alpha-D-mannopyranoside <=> D-Mannose + PNP (rxn58994)
- H2O + p-nitrophenyl butyrate => H+ + Butyrate + PNP (rxn60239)
Consumed in:
- NADH + O2 + H+ + PNP => H2O + NAD + 4-Nitrocatechol (rxn02165, EC 1.14.13.29)
- NADPH + O2 + H+ + PNP => H2O + NADP + Nitrite + Chinone (rxn03571, EC 1.14.13.-, 1.14.13.167)
- O2 + H+ + PNP + NADH-P-OR-NOP <=> H2O + Nitrite + Chinone + NAD-P-OR-NOP (rxn25117, EC 1.14.13.167)
- NADH + O2 + H+ + PNP => H2O + NAD + Nitrite + Chinone (rxn37365)
- NADPH + O2 + H+ + PNP => H2O + NADP + 4-Nitrocatechol (rxn41768, EC 1.14.13.29)
- 3-phosphoadenylylsulfate + PNP <=> Adenosine 3-5-bisphosphate + H+ + p-nitrophenyl sulfate (rxn56110)
- 3 NADPH + 3 H+ + PNP => 2 H2O + 3 NADP + p-Aminophenol (rxn60235)